Signaling by ERBB4

Organism: Homo sapiens
Source: Reactome R-HSA-1236394

ERBB4, also known as HER4, belongs to the ERBB family of receptors, which also includes ERBB1 (EGFR/HER1), ERBB2 (HER2/NEU) and ERBB3 (HER3). Similar to EGFR, ERBB4 has an extracellular ligand binding domain, a single transmembrane domain and a cytoplasmic domain which contains an active tyrosine kinase and a C-tail with multiple phosphorylation sites. At least three and possibly four splicing isoforms of ERBB4 exist that differ in their C-tail and/or the extracellular juxtamembrane regions: ERBB4 JM-A CYT1, ERBB4 JM-A CYT2 and ERBB4 JM-B CYT1 (the existence of ERBB4 JM-B CYT2 has not been confirmed).
ERBB4 becomes activated by binding one of its seven ligands, three of which, HB-EGF, epiregulin EPR and betacellulin BTC, are EGF-like (Elenius et al. 1997, Riese et al. 1998), while four, NRG1, NRG2, NRG3 and NRG4, belong to the related neuregulin family (Tzahar et al. 1994, Carraway et al. 1997, Zhang et al. 1997, Hayes et al. 2007). Upon ligand binding, ERBB4 forms homodimers (Sweeney et al. 2000) or it heterodimerizes with ERBB2 (Li et al. 2007). Dimers of ERBB4 undergo trans-autophosphorylation on tyrosine residues in the C-tail (Cohen et al. 1996, Kaushansky et al. 2008, Hazan et al. 1990, Li et al. 2007), triggering downstream signaling cascades. The pathway Signaling by ERBB4 only shows signaling by ERBB4 homodimers. Signaling by heterodimers of ERBB4 and ERBB2 is shown in the pathway Signaling by ERBB2. Ligand-stimulated ERBB4 is also able to form heterodimers with ligand-stimulated EGFR (Cohen et al. 1996) and ligand-stimulated ERBB3 (Riese et al. 1995). Dimers of ERBB4 with EGFR and dimers of ERBB4 with ERBB3 were demonstrated in mouse cell lines in which human ERBB4 and EGFR or ERBB3 were exogenously expressed. These heterodimers undergo trans-autophosphorylation. The promiscuous heteromerization of ERBBs adds combinatorial diversity to ERBB signaling processes. As ERBB4 binds more ligands than other ERBBs, but has restricted expression, ERBB4 expression channels responses to ERBB ligands. The signaling capabilities of the four receptors have been compared (Schulze et al. 2005).
As for other receptor tyrosine kinases, ERBB4 signaling effectors are largely dictated through binding of effector proteins to ERBB4 peptides that are phosphorylated upon ligand binding. All splicing isoforms of ERBB4 possess two tyrosine residues in the C-tail that serve as docking sites for SHC1 (Kaushansky et al. 2008, Pinkas-Kramarski et al. 1996, Cohen et al. 1996). Once bound to ERBB4, SHC1 becomes phosphorylated on tyrosine residues by the tyrosine kinase activity of ERBB4, which enables it to recruit the complex of GRB2 and SOS1, resulting in the guanyl-nucleotide exchange on RAS and activation of RAF and MAP kinase cascade (Kainulainen et al. 2000).
The CYT1 isoforms of ERBB4 also possess a C-tail tyrosine residue that, upon trans-autophosphorylation, serves as a docking site for the p85 alpha subunit of PI3K (Kaushansky et al. 2008, Cohen et al. 1996), leading to assembly of an active PI3K complex that converts PIP2 to PIP3 and activates AKT signaling (Kainulainen et al. 2000).
Besides signaling as a conventional transmembrane receptor kinase, ERBB4 differs from other ERBBs in that JM-A isoforms signal through efficient release of a soluble intracellular domain. Ligand activated homodimers of ERBB4 JM-A isoforms (ERBB4 JM-A CYT1 and ERBB4 JM-A CYT2) undergo proteolytic cleavage by ADAM17 (TACE) in the juxtamembrane region, resulting in shedding of the extracellular domain and formation of an 80 kDa membrane bound ERBB4 fragment known as ERBB4 m80 (Rio et al. 2000, Cheng et al. 2003). ERBB4 m80 undergoes further proteolytic cleavage, mediated by the gamma-secretase complex, which releases the soluble 80 kDa ERBB4 intracellular domain, known as ERBB4 s80 or E4ICD, into the cytosol (Ni et al. 2001). ERBB4 s80 is able to translocate to the nucleus, promote nuclear translocation of various transcription factors, and act as a transcription co-factor. For example, in mammary cells, ERBB4 binds SH2 transcription factor STAT5A. ERBB4 s80 shuttles STAT5A to the nucleus, and actsa as a STAT5A co-factor in binding to and promoting transcription from the beta-casein (CSN2) promoter, and may be involved in the regulation of other lactation-related genes (Jones et al. 1999, Williams et al. 2004, Muraoka-Cook et al. 2008). ERBB4 s80 binds activated estrogen receptor in the nucleus and acts as a transcriptional co-factor in promoting transcription of some estrogen-regulated genes, including progesterone receptor gene NR3C3 and CXCL12 (SDF1) (Zhu et al. 2006). In neuronal precursors, ERBB4 s80 binds the complex of TAB and NCOR1, helps to move the complex into the nucleus, and is a co-factor of TAB:NCOR1-mediated inhibition of expression of astrocyte differentiation genes GFAP and S100B (Sardi et al. 2006).
The C-tail of ERBB4 possesses several WW-domain binding motifs (three in CYT1 isoform and two in CYT2 isoform), which enable interaction of ERBB4 with WW-domain containing proteins. ERBB4 s80, through WW-domain binding motifs, interacts with YAP1 transcription factor, a known proto-oncogene, and is a co-regulator of YAP1-mediated transcription in association with TEAD transcription factors (Komuro et al. 2003, Omerovic et al. 2004). Hence, the WW binding motif couples ERBB4 to the major effector arm of the HIPPO signaling pathway. The tumor suppressor WWOX, another WW-domain containing protein, competes with YAP1 in binding to ERBB4 s80 and prevents translocation of ERBB4 s80 to the nucleus (Aqeilan et al. 2005).
WW-domain binding motifs in the C-tail of ERBB4 play an important role in the downregulation of ERBB4 receptor signaling, enabling the interaction of intact ERBB4, ERBB4 m80 and ERBB4 s80 with NEDD4 family of E3 ubiquitin ligases WWP1 and ITCH. The interaction of WWP1 and ITCH with intact ERBB4 is independent of receptor activation and autophosphorylation. Binding of WWP1 and ITCH ubiquitin ligases leads to ubiquitination of ERBB4 and its cleavage products, and subsequent degradation through both proteasomal and lysosomal routes (Omerovic et al. 2007, Feng et al. 2009). In addition, the s80 cleavage product of ERBB4 JM-A CYT-1 isoform is the target of NEDD4 ubiquitin ligase. NEDD4 binds ERBB4 JM-A CYT-1 s80 (ERBB4jmAcyt1s80) through its PIK3R1 interaction site and mediates ERBB4jmAcyt1s80 ubiquitination, thereby decreasing the amount of ERBB4jmAcyt1s80 that reaches the nucleus (Zeng et al. 2009).
ERBB4 also binds the E3 ubiquitin ligase MDM2, and inhibitor of p53 (Arasada et al. 2005). Other proteins that bind to ERBB4 intracellular domain have been identified by co-immunoprecipitation and mass spectrometry (Gilmore-Hebert et al., 2010), and include transcriptional co-repressor TRIM28/KAP1, which promotes chromatin compaction. DNA damage signaling through ATM releases TRIM28-associated heterochromatinization. Interactions of ERBB4 with TRIM28 and MDM2 may be important for integration of growth factor responses and DNA damage responses.
In human breast cancer cell lines, ERBB4 activation enhances anchorage-independent colony formation in soft agar but inhibits cell growth in a monolayer culture. Different ERBB4 ligands induce different gene expression changes in breast cancer cell lines. Some of the genes induced in response to ERBB4 signaling in breast cancer cell lines are RAB2, EPS15R and GATA4. It is not known if these gene are direct transcriptional targets of ERBB4 (Amin et al. 2004).
Transcriptome and ChIP-seq comparisons of full-length and intracellular domain isoforms in isogenic MCF10A mammary cell background have revealed the diversification of ERBB4 signaling engendered by alternative splicing and cleavage (Wali et al., 2014). ERBB4 broadly affected protease expression, cholesterol biosynthesis, HIF1-alpha signaling, and HIPPO signaling pathways, and other pathways were differentially activated by CYT1 and CYT2 isoforms. For example, CYT1 promoted expression of transcription factors TWIST1 and SNAIL1 that promote epithelial-mesenchymal transition. HIF1-alpha and HIPPO signaling are mediated, respectively, by binding of ERBB4 to HIF1-alpha and to YAP (Paatero et al., 2012, Komuro et al., 2003). ERBB4 increases activity of the transcription factor SREBF2, resulting in increased expression of SREBF2-target genes involved in cholesterol biosynthesis. The mechanism is not known and may involve facilitation of SREBF2 cleavage through ERBB4-mediated PI3K signaling (Haskins et al. 2016).
In some contexts, ERBB4 promotes growth suppression or apoptosis (Penington et al., 2002). Activation of ERBB4 in breast cancer cell lines leads to JNK dependent increase in BRCA1 mRNA level and mitotic cell cycle delay, but the exact mechanism has not been elucidated (Muraoka Cook et al. 2006). The nature of growth responses may be connected with the spliced isoforms expressed. In comparisons of CYT1 vs CYT2 (full-length and ICD) expression in mammary cells, CYT1 was a weaker growth inducer, associated with attenuated MAPK signaling relative to CYT2 (Wali et al., 2014). ERBB4 s80 is also able to translocate to the mitochondrial matrix, presumably when its nuclear translocation is inhibited. Once in the mitochondrion, the BH3 domain of ERBB4, characteristic of BCL2 family members, may enable it to act as a pro apoptotic factor (Naresh et al. 2006).
ERBB4 plays important roles in the developing and adult nervous system. Erbb4 deficiency in somatostatin-expressing neurons of the thalamic reticular nucleus alters behaviors dependent on sensory selection (Ahrens et al. 2015). NRG1-activated ERBB4 signaling enhances AMPA receptor responses through PKC-dependent AMPA receptor exocytosis. This results in an increased excitatory input to parvalbumin-expressing inhibitory neurons in the visual cortex and regulates visual cortical plasticity (Sun et al. 2016). NRG1-activated ERBB4 signaling is involved in GABAergic activity in amygdala which mediates fear conditioning (fear memory) (Lu et al. 2014). Conditional Erbb4 deletion from fast-spiking interneurons, chandelier and basket cells of the cerebral cortex leads to synaptic defects associated with increased locomotor activity and abnormal emotional, social and cognitive function that can be linked to some of the schizophrenia features. The level of GAD1 (GAD67) protein is reduced in the cortex of conditional Erbb4 mutants. GAD1 is a GABA synthesizing enzyme. Cortical mRNA levels of GAD67 are consistently decreased in schizophrenia (Del Pino et al. 2014). Erbb4 is expressed in the GABAergic neurons of the bed nucleus stria terminalis, a part of the extended amygdala. Inhibition of NRG1-triggered ERBB4 signaling induces anxiety-like behavior, which depends on GABAergic neurotransmission. NRG1-ERBB4 signaling stimulates presynaptic GABA release, but the exact mechanism is not known (Geng et al. 2016). NRG1 protects cortical interneurons against ischemic brain injury through ERBB4-mediated increase in GABAergic transmission (Guan et al. 2015). NRG2-activated ERBB4 can reduce the duration of GABAergic transmission by binding to GABA receptors at the postsynaptic membrane via their GABRA1 subunit and promoting endocytosis of GABA receptors (Mitchell et al. 2013). NRG1 promotes synchronization of prefrontal cortex interneurons in an ERBB4 dependent manner (Hou et al. 2014). NRG1-ERBB4 signaling protects neurons from the cell death induced by a mutant form of the amyloid precursor protein (APP) (Woo et al. 2012).
Clinical relevance of ERBB4 has been identified in several contexts. In cancer, putative and validated gain-of-function mutations or gene amplification that may be drivers have been identified at modest frequencies, and may also contribute to resistance to EGFR and ERBB2-targeted therapies. This is noteworthy as ERBB4 kinase activity is inhibited by pan-ERBB tyrosine kinase inhibitors, including lapatinib, which is approved by the US FDA. The reduced prevalence relative to EGFR and ERBB2 in cancer may reflect more restricted expression of ERBB4, or differential signaling, as specific ERBB4 isoforms have been linked to growth inhibition or apoptosis in experimental systems. ERBB2/ERBB4 heterodimers protect cardiomyocytes, so reduced activity of ERBB4 in patients treated with the ERBB2-targeted therapeutic antibody trastuzumab may contribute to the cardiotoxicity of this agent when used in combination with (cardiotoxic) anthracyclines.
With the importance of ERBB4 in developing and adult nervous system, NRG1 and/or ERBB4 polymorphisms, splicing aberrations and mutations have been linked to nervous system disorders including schizophrenia and amyotrophic lateral sclerosis, although these findings are not yet definitive.
PMID: 26535009, 1706616, 9275162, 10722704, 11679632, 16914727, 22186019, 10508857, 8617750, 17018285, 17463226, 26318331, 25451196, 15023535, 10867024, 25501036, 16978839, 16061658, 16729043, 9556621, 20858735, 18721752, 17545517, 12869563, 24829397, 12114214, 18653779, 8665853, 19193720, 22308027, 7929212, 16778220, 27189883, 10744726, 27641496, 24050403, 7565730, 9135143, 9168115, 24218551, 14973552, 16912174, 15534001, 12807903, 19047365, 15985438, 24374327

Part of: Signaling by Receptor Tyrosine Kinases
Contains the pathways:
- Nuclear signaling by ERBB4
- SHC1 events in ERBB4 signaling
- PI3K events in ERBB4 signaling
- Downregulation of ERBB4 signaling

Steps, following the curated links (steps without a link are placed after those that make their inputs):

Reaction 1: ERBB4 binds NRGs or EGF-like ligands
Reaction: 3 NRGs/EGF-like ligands [extracellular region] + HER4 [plasma membrane] -> NRGs/EGFLs:ERBB4 [plasma membrane]
All three ERBB4 isoforms are activated by binding of neuregulins (NRG1, NRG2, NRG3 and NRG4) or EGF like growth factors (betacellulin, epiregulin, HB EGF) to their extracellular domain (Tzahar et al. 1994, Riese et al. 1995, Carraway et al. 1997, Elenius et al. 1997, Zhang et al. 1997, Riese et al. 1998, Hayes et al. 2007).
Where:
  NRGs/EGF-like ligands = any of EGF-like growth factors, NRG1/2/3/4
  EGF-like growth factors = any of BTC(32-111), EREG(63-108), HBEGF(63-148)
  NRG1/2/3/4 = any of NRG1, NRG4, NRG2, NRG3
  HER4 = any of HER4 CYT-1 isoforms, ERBB4-3
  HER4 CYT-1 isoforms = any of ERBB4-1, ERBB4-2
  NRGs/EGFLs:ERBB4 = any of NRGs/EGF-like ligands:ERBB4jmAcyt2, NRGs/EGF-like ligands:ERBB4jmAcyt1, NRGs/EGF-like ligands:ERBB4jmBcyt1
  NRGs/EGF-like ligands:ERBB4jmAcyt2 = complex of ERBB4-3, NRGs/EGF-like ligands
  NRGs/EGF-like ligands:ERBB4jmAcyt1 = complex of NRGs/EGF-like ligands, ERBB4-1
  NRGs/EGF-like ligands:ERBB4jmBcyt1 = complex of NRGs/EGF-like ligands, ERBB4-2
PMID: 9275162, 7565730, 9135143, 9168115, 7929212, 9556621, 17545517
Next: step 2, step 5, step 6
Leads on, in another pathway, to: ERBB2 forms heterodimers with ligand-activated ERBB receptors: EGFR, ERBB3 and ERBB4 (in Signaling by ERBB2)

Reaction 2: Homodimerization of ERBB4
Reaction: 2 NRGs/EGFLs:ERBB4 -> ERBB4 homodimers
Compartment: plasma membrane
Ligand stimulated ERBB4 forms homodimers (Sweeney et al. 2000).
Where:
  ERBB4 homodimers = any of ERBB4cyt1 homodimers, ERBB4jmAcyt2 homodimer
  ERBB4cyt1 homodimers = any of ERBB4jmAcyt1 homodimer, ERBB4jmBcyt1 homodimer
  ERBB4jmAcyt1 homodimer = complex of 2 NRGs/EGF-like ligands:ERBB4jmAcyt1
  ERBB4jmBcyt1 homodimer = complex of 2 NRGs/EGF-like ligands:ERBB4jmBcyt1
  ERBB4jmAcyt2 homodimer = complex of 2 NRGs/EGF-like ligands:ERBB4jmAcyt2
PMID: 10867024
Next: step 3

Reaction 3: Trans-autophosphorylation of ERBB4 homodimers
Reaction: ERBB4 homodimers [plasma membrane] + 16 ATP [cytosol] -> 16 ADP [cytosol] + p-ERBB4 homodimers [plasma membrane]
Catalyst: ERBB4 homodimers [plasma membrane], protein tyrosine kinase activity (EC 2.7.10.2)
Homodimers of ERBB4 CYT 1 isoforms trans autophosphorylate on six tyrosine residues (three on each monomer) that serve as docking sites for SHC1 (tyrosines Y1188 and 1242 in the isoform ERBB4 JM-A CYT1; tyrosines Y1178 and Y1232 in the isoform ERBB4 JM-B CYT1) and the p85 subunit of PI3K (tyrosine Y1056 in the isoform ERBB4 JM-A CYT1; tyrosine Y1046 in the isoform ERBB4 JM-B CYT1), while ERBB4 CYT2 isoform homodimer trans-autophosphorylates on four SHC1 binding tyrosines (two on each monomer - tyrosines Y1172 and Y1226) (Cohen et al. 1996, Kaushansky et al. 2008).
NRG1-mediated activation of ERBB4 signaling negatively regulates, via an unknown mechanism, phosphorylation of NMDA receptors by SRC. ERBB4 signaling is hyperactivated in schizophrenia, while SRC-mediated phosphorylation of NMDA receptors (NMDARs) is reduced in schizophrenia. (Pitcher et al. 2011, Banerjee et al. 2015).
Where:
  p-ERBB4 homodimers = any of p-ERBB4jmAcyt2 homodimer, p-ERBB4cyt1 homodimers
  p-ERBB4jmAcyt2 homodimer = complex of 2 NRGs/EGF-like ligands:p-ERBB4cyt2
  NRGs/EGF-like ligands:p-ERBB4cyt2 = complex of p-Y1172,Y1226-ERBB4 JM-A CYT-2 isoform, NRGs/EGF-like ligands
  p-Y1172,Y1226-ERBB4 JM-A CYT-2 isoform: with O4'-phospho-L-tyrosine at 1172, O4'-phospho-L-tyrosine at 1226
  p-ERBB4cyt1 homodimers = any of p-ERBB4jmAcyt1, p-ERBB4jmBcyt1
  p-ERBB4jmAcyt1 = complex of 2 NRGs/EGF-like ligands:P-ERBB4jmAcyt1
  NRGs/EGF-like ligands:P-ERBB4jmAcyt1 = complex of NRGs/EGF-like ligands, p-ERBB4 JM-A CYT-1
  p-ERBB4 JM-A CYT-1: with O4'-phospho-L-tyrosine at 1056, O4'-phospho-L-tyrosine at 1188, O4'-phospho-L-tyrosine at 1242
  p-ERBB4jmBcyt1 = complex of 2 NRGs/EGF-like ligands:P-ERBB4jmBcyt1
  NRGs/EGF-like ligands:P-ERBB4jmBcyt1 = complex of NRGs/EGF-like ligands, p-ERBB4 JM-B CYT-1
  p-ERBB4 JM-B CYT-1: with O4'-phospho-L-tyrosine at 1046, O4'-phospho-L-tyrosine at 1178, O4'-phospho-L-tyrosine at 1232
PMID: 21441918, 8617750, 18721752, 25330739
Next: step 4
Leads on, in another pathway, to: Binding of p85 subunit of PI3K (PIK3R1) to p-ERBB4cyt1 homodimers (in PI3K events in ERBB4 signaling); SHC1 binds P-ERBB4 isoform dimers (in SHC1 events in ERBB4 signaling); Cleavage of P-ERBB4jmA isoforms by ADAM17 (in Nuclear signaling by ERBB4)

Reaction 4: NRG2-activated ERBB4 binds GABA receptors through GABRA1
Reaction: GABRA1 heteropentamers:GABA + NRG2:p-ERBB4 homodimers -> NRG2:p-ERBB4 homodimers:GABRA1 heteropentamers:GABA
Compartment: plasma membrane
NRG2-activated ERBB4 receptor binds to GABA receptors by directly interacting with the GABRA1 (GABA receptor alpha1) subunit. ERBB4 kinase activity is not necessary for interaction with GABRA1. ERBB4 binding reduces currents through the GABA receptor channel by promoting GABA receptor clearance from the postsynaptic membrane via clathrin-dependent endocytosis (Mitchell et al. 2013). The mechanism of endocytosis of GABRA1-containing GABA receptors via NRG2-bound ERBB4 is not known.
Where:
  GABRA1 heteropentamers:GABA = complex of GABRA1 heteropentamers, GABA
  GABRA1 heteropentamers = any of 2GABRA1:2GABRB:GABRG, 2GABRA1:GABRB:GABRG:GABRQ
  2GABRA1:2GABRB:GABRG = complex of 2 GABRA1, 2 GABRBs, GABRGs
  GABRBs = any of GABRB1, GABRB2, GABRB3
  GABRGs = any of GABRG2, GABRG3
  2GABRA1:GABRB:GABRG:GABRQ = complex of 2 GABRA1, GABRBs, GABRQ, GABRGs
  GABA = gamma-aminobutyric acid zwitterion
  NRG2:p-ERBB4 homodimers = any of NRG2:p-ERBB4cyt1 homodimers, NRG2:p-ERBB4jmAcyt2 homodimer
  NRG2:p-ERBB4cyt1 homodimers = any of NRG2:p-ERBB4jmAcyt1 homodimer, NRG2:p-ERBB4jmBcyt1 homodimer
  NRG2:p-ERBB4jmAcyt1 homodimer = complex of 2 NRG2:P-ERBB4jmAcyt1
  NRG2:P-ERBB4jmAcyt1 = complex of NRG2, p-ERBB4 JM-A CYT-1
  NRG2:p-ERBB4jmBcyt1 homodimer = complex of 2 NRG2:P-ERBB4jmBcyt1
  NRG2:P-ERBB4jmBcyt1 = complex of NRG2, p-ERBB4 JM-B CYT-1
  NRG2:p-ERBB4jmAcyt2 homodimer = complex of 2 NRG2:p-ERBB4cyt2
  NRG2:p-ERBB4cyt2 = complex of NRG2, p-Y1172,Y1226-ERBB4 JM-A CYT-2 isoform
  NRG2:p-ERBB4 homodimers:GABRA1 heteropentamers:GABA = complex of GABRA1 heteropentamers:GABA, NRG2:p-ERBB4 homodimers
PMID: 24218551
Follows, from another pathway: GABR heteropentamers:GABA transport Cl- from extracellular region to cytosol (in GABA receptor activation)

Reaction 5: ERBB4 forms heterodimers with EGFR
Reaction: NRGs/EGFLs:ERBB4 + EGF:EGFR -> ERBB4:EGFR heterodimer
Compartment: plasma membrane
Ligand-stimulated ERBB4 was shown to form heterodimers with ligand-stimulated EGFR when human ERBB4 and EGFR were exogenously expressed in mouse fibroblast cell line. Heterodimers of ERBB4 and EGFR undergo trans-autophosphorylation, but the exact phosphorylation pattern, downstream signaling and physiological significance of these heterodimers have not been studied (Riese et al. 1995, Cohen et al. 1996). Binding of ERBB4 CYT2 isoform to EGFR protects EGFR from ligand-induced degradation by preventing binding of the CBL:GRB2 complex to EGFR (Kiuchi et al. 2014).
Where:
  EGF:EGFR = complex of EGFR, EGF
  ERBB4:EGFR heterodimer = complex of NRGs/EGFLs:ERBB4, EGF:EGFR
PMID: 7565730, 8617750, 25140053
Follows, from another pathway: EGFR binds EGF ligand (in Signaling by EGFR)

Reaction 6: ERBB4 forms heterodimers with ERBB3
Reaction: NRGs/EGFLs:ERBB4 + NRG1/2:ERBB3 -> ERBB4:ERBB3 heterodimer
Compartment: plasma membrane
Ligand-stimulated ERBB4 was shown to form heterodimers with ligand-stimulated ERBB3 when human ERBB4 and ERBB3 were exogenously expressed in mouse pro-B-lymphocyte cell line. Heterodimers of ERBB4 and ERBB3 undergo trans-autophosphorylation, but the exact phosphorylation pattern, downstream signaling and physiological significance of these heterodimers have not been studied (Riese et al. 1995).
Where:
  NRG1/2:ERBB3 = complex of ERBB3-1, NRG1/2
  NRG1/2 = any of NRG2, NRG1
  NRG1 = any of NRG1, NRG1-10
  ERBB4:ERBB3 heterodimer = complex of NRGs/EGFLs:ERBB4, NRG1/2:ERBB3
PMID: 7565730
Follows, from another pathway: ERBB3 binds neuregulins (in Signaling by ERBB2)

Reaction 7: ERBB4 binds DLG4
Reaction: DLG4 + 2 HER4 -> ERBB4:DLG4
Compartment: plasma membrane
ERBB4 can bind to a postsynaptic density (PSD) protein DLG4 (PSD-95) (Huang et al. 2000, Garcia et al. 2000). Binding to DLG4 enables ERBB4 to localize to the PSD, where it can modulate the activity of neurotransmitter receptors, but most ERBB4 receptors are found outside of the PSD in neuronal cells (Mitchell et al. 2013). One molecule of DLG4 can bind two molecules of ERBB4, which may facilitate ERBB4 dimerization upon ligand binding (Huang et al. 2000).
Where:
  ERBB4:DLG4 = complex of DLG4, 2 HER4
PMID: 10725395, 10839362, 24218551

Members (sub-pathways included) (58): ADAM17, ADAP1, APH1A, APH1B, APOE, BTC, CSN2, CXCL12, DLG4, EGF, EGFR, ERBB3, ERBB4, EREG, ESR1, GABRA1, GABRB1, GABRB2, GABRB3, GABRG2, GABRG3, GABRQ, GFAP, GRB2, HBEGF, HRAS, ITCH, KRAS, MXD4, NCOR1, NCSTN, NEDD4, NRAS, NRG1, NRG2, NRG3, NRG4, PGR, PIK3CA, PIK3R1, PSEN1, PSEN2, PSENEN, RPS27A, S100B, SHC1, SOS1, SPARC, SRC, STAT5A, STMN1, TAB2, UBA52, UBB, UBC, WWOX, WWP1, YAP1